Reaction: prostaglandin D2 (MNXM1105793) = 11beta-prostaglandin F2 (MNXM740328)
Not balanced or not checked.
Compounds:
- prostaglandin D2 (MNXM1105793; chebi:57406), C20H31O5, charge -1, SMILES CCCCC[C@H](O)/C=C/[C@H]1C(=O)C[C@H](O)[C@@H]1C/C=C\CCCC(=O)[O-]
- 11beta-prostaglandin F2 (MNXM740328; chebi:85173), C20H33O5, charge -1, SMILES CCCCC[C@H](O)/C=C/[C@@H]1[C@@H](C/C=C\CCCC(=O)[O-])[C@@H](O)C[C@@H]1O

The same reaction in each source database:
- ModelSEED: 11-epi-PGF2a = 2 H+ + Prostaglandin D2

Names: 11-epi-Prostaglandin F2alpha:NADP+ 11-oxidoreductase; prostaglandin-F synthase
EC numbers: 1.1.1.188 (prostaglandin-F synthase)
Source identifiers: ModelSEED rxn02017
MetaNetX MNXR134329
